L-lysine biosynthesis via DAP pathway in Shewanella halifaxensis (strain HAW-EB4)

Class: Amino-acid biosynthesis

Sub-pathway: (S)-tetrahydrodipicolinate from L-aspartate
Step 4 of 4: 4-hydroxy-tetrahydrodipicolinate reductase, gene dapB (Shal_3163), UniProt B0TQB8, EC 1.17.1.8
  (S)-2,3,4,5-tetrahydrodipicolinate + NAD(+) + H2O = (2S,4S)-4-hydroxy-2,3,4,5-tetrahydrodipicolinate + NADH + H(+) [RHEA:35323]
  (S)-2,3,4,5-tetrahydrodipicolinate + NADP(+) + H2O = (2S,4S)-4-hydroxy-2,3,4,5-tetrahydrodipicolinate + NADPH + H(+) [RHEA:35331]
  Location: Cytoplasm
  Function: Catalyzes the conversion of 4-hydroxy-tetrahydrodipicolinate (HTPA) to tetrahydrodipicolinate.
  Evidence for the pathway: by sequence model

Sub-pathway: LL-2,6-diaminopimelate from (S)-tetrahydrodipicolinate (succinylase route)
Step 1 of 3: 2,3,4,5-tetrahydropyridine-2,6-dicarboxylate N-succinyltransferase, gene dapD (Shal_2984), UniProt B0TP86, EC 2.3.1.117
  (S)-2,3,4,5-tetrahydrodipicolinate + succinyl-CoA + H2O = (S)-2-succinylamino-6-oxoheptanedioate + CoA [RHEA:17325]
  Location: Cytoplasm
  Evidence for the pathway: by sequence model
Step 3 of 3: Succinyl-diaminopimelate desuccinylase, gene dapE (Shal_2310), UniProt B0TVI4, EC 3.5.1.18
  N-succinyl-(2S,6S)-2,6-diaminopimelate + H2O = (2S,6S)-2,6-diaminopimelate + succinate [RHEA:22608]
  Cofactors: Zn(2+), Co(2+)
  Function: Catalyzes the hydrolysis of N-succinyl-L,L-diaminopimelic acid (SDAP), forming succinate and LL-2,6-diaminopimelate (DAP), an intermediate involved in the bacterial biosynthesis of lysine and meso-diaminopimelic acid, an essential component of bacterial cell walls.
  Evidence for the pathway: by sequence model
